# geranyl-diphosphate diphosphohydrolase
KEGG reaction R08396

Equation
Geranyl diphosphate + H2O <=> Geraniol + Diphosphate

Compounds
  H2O (C00001, H2O)
  Diphosphate (C00013, H4P2O7)
  Geranyl diphosphate (C00341, C10H20O7P2)
  Geraniol (C01500, C10H18O)

Substrate-product pairs
  Geranyl diphosphate / Geraniol (RC00017)

Pathways
  Monoterpenoid biosynthesis (map00902)
  Metabolic pathways (map01100)
  Biosynthesis of secondary metabolites (map01110)

Enzymes
  geranyl diphosphate diphosphatase (EC 3.1.7.11)
  monoterpenyl-diphosphatase (EC 3.1.7.3)

Orthologs
  geranyl diphosphate diphosphatase (GES, K20979)

Cross-references
  RHEA: 32682
